A 77636
organism not stated, Comparative Toxicogenomics Database, MeSH C079415

Interactions in context:
- A 77636 binds to and results in increased activity of DRD1 protein (PMID 7901395, 9270571)
